Leucine degradation
Saccharomyces cerevisiae pathway, WikiPathways WP354
Classified as: leucine degradation pathway; classic metabolic pathway

While Saccharomyces cerevisiae can use most amino acids as their sole nitrogen source, they can only use a few amino acids as a carbon source to support growth (CITS:[Large86][Cooper82]).  This is in contrast to most eukaryotes and some fungi, which can metabolize amino acids completely, utilizing them as sole sources of carbon and nitrogen (CITS:[Stryer88][Large 86]). S. cerevisiae degrade the branched-chain amino acids (leucine, iso-leucine, and valine) and the aromatic amino acids (tryptophan, phenylalanine, and tyrosine) via the Ehrlich pathway (CITS:[Sentheshanmuganathan60][10989420]).  This pathway is comprised of the following steps:  1) deamination of the amino acid to the corresponding alpha-keto acid; 2) decarboxylation of the resulting alpha-keto acid to the respective aldehyde; and, 3) reduction of the aldehyde to form the corresponding long chain or complex alcohol, known as a fusel alcohol or fusel oil (CITS:[10989420][Large 86]).  Fusel alcohols are important flavor and aroma compounds in yeast-fermented food products and beverages (as reported in (CITS:[9546164]).  Each of the three steps in branched-chain amino acid degradation can be catalyzed by more than one isozyme; which enzyme is used appears to depend on the amino acid, the carbon source and the stage of growth of the culture (CITS:[12499363]). In leucine degradation, Thi3p is believed to be the major decarboxylase (CITS: [12499363]). 
SOURCE: SGD pathways

Steps of the pathway:
- L-leucine + 2-oxoglutarate => 4-methyl-2-oxopentanoate + L-glutamate (catalysed by (BAT2, BAT1))
- 4-methyl-2-oxopentanoate => 3-methylbutanal + CO₂ (catalysed by (THI3, ARO10))
- 3-methylbutanal + NADH => 3-methylbutanol + NAD+ (catalysed by (SFA1, ADH5, ADH4))

Gene products (7): BAT2, THI3, SFA1, BAT1, ARO10, ADH5, ADH4

Small molecules: 4-methyl-2-oxopentanoate, L-glutamate, L-leucine, CO₂, 3-methylbutanal, 2-oxoglutarate, NAD+, NADH, 3-methylbutanol

References:
- leucine degradation YeastPathways. URL https://pathway.yeastgenome.org/YEAST/NEW-IMAGE?type=PATHWAY&object=PWY3O-4112
- Dickinson JR (2000) Pathways of leucine and valine catabolism in yeast. Methods Enzymol. PMID 10989420
- Dickinson JR et al. (1997) A 13C nuclear magnetic resonance investigation of the metabolism of leucine to isoamyl alcohol in Saccharomyces cerevisiae. J Biol Chem. PMID 9341119
- Eden A et al. (1996) Two yeast homologs of ECA39, a target for c-Myc regulation, code for cytosolic and mitochondrial branched-chain amino acid aminotransferases. J Biol Chem. PMID 8702755
- Dickinson JR et al. (2003) The catabolism of amino acids to long chain and complex alcohols in Saccharomyces cerevisiae. J Biol Chem. PMID 12499363
- Dickinson JR et al. (1998) An investigation of the metabolism of valine to isobutyl alcohol in Saccharomyces cerevisiae. J Biol Chem. PMID 9748245
- ter Schure EG et al. (1998) Pyruvate decarboxylase catalyzes decarboxylation of branched-chain 2-oxo acids but is not essential for fusel alcohol production by Saccharomyces cerevisiae. Appl Environ Microbiol. PMID 9546164
- Kispal G et al. (1996) Mitochondrial and cytosolic branched-chain amino acid transaminases from yeast, homologs of the myc oncogene-regulated Eca39 protein. J Biol Chem. PMID 8798704
- Vuralhan Z et al. (2005) Physiological characterization of the ARO10-dependent, broad-substrate-specificity 2-oxo acid decarboxylase activity of Saccharomyces cerevisiae. Appl Environ Microbiol. PMID 15933030
- Prohl C et al. (2000) Branched-chain-amino-acid transaminases of yeast Saccharomyces cerevisiae. Methods Enzymol. PMID 10989445